References for The Bacteriocin Immunity Protein (BIP) Family (TC 9.A.38)
============================================================

Matsumoto-Nakano, M., and H.K. Kuramitsu. (2006). Role of bacteriocin immunity proteins in the antimicrobial sensitivity of Streptococcus mutans. J. Bacteriol. 188: 8095-8102.